OR8I2 (Homo sapiens): relations recorded in Comparative Toxicogenomics Database
Pathway Commons computed the links between genes from records about chemicals. Many just mean that two genes share a chemical or a treatment in the cited papers.

OR8I2 is affected by Arsenic [PMID 25304211]; CGP 52608 [PMID 28238834]; aflatoxin B1 [PMID 27153756]; benzo[a]pyrene [PMID 27901495]; dioxygen [PMID 24236059]; sodium arsenite [PMID 29301061]; valproic acid [PMID 29154799].
OR8I2 is in a complex with RORA.